Reaction: ethanol + Succinylhydroxamate = 4-Ethoxy-4-oxobutanoic acid + hydroxylamine
Not balanced or not checked.
Compounds:
- ethanol (MNXM1108092; chebi:16236), C2H6O, charge 0, SMILES CCO
- Succinylhydroxamate (MNXM163583; sabiorkM:25066)
- 4-Ethoxy-4-oxobutanoic acid (MNXM151146; chebi:88827), C6H10O4, charge 0, SMILES CCOC(=O)CCC(=O)O
- hydroxylamine (MNXM730229; chebi:15429), H3NO, charge 0, SMILES [H]ON([H])[H]

The same reaction in each source database:
- SABIO-RK: Hydroxylamine + Ethylsuccinate = Ethanol + Succinylhydroxamate

Names: omega-amidase
EC numbers: 3.5.1.3 (omega-amidase)
Source identifiers: SABIO-RK 10226
MetaNetX MNXR129535
